TNFRSF19: pathway-derived functional interactions
Reactome functional interaction network. Organism: Homo sapiens.

TNFRSF19 is acted on by [expression control] EP300.